Reaction: 3 O2 + FADH2 + Hemoglobin <-> 3 H2O + FAD + Fe3+ + Carbon monoxide + Biliverdin + Globin (SABIO-RK)